Reaction: diphosphate + Rtotalcoa c + AMP = ATP + CoA + R total 2 position
Not balanced or not checked.
Compounds:
- diphosphate (MNXM11; chebi:33019), HO7P2, charge -3, SMILES [H]OP(=O)([O-])OP(=O)([O-])[O-]
- Rtotalcoa c (MNXM4801; biggM:Rtotalcoa), C22H31N7O17P3S*, charge -4, SMILES [*]C(=O)SCCNC(=O)CCNC(=O)[C@H](O)C(C)(C)COP(=O)([O-])OP(=O)([O-])OC[C@H]1O[C@@H](N2C=NC3=C2N=CN=C3N)[C@H](O)[C@@H]1OP(=O)([O-])[O-]
- AMP (MNXM728294; chebi:456215), C10H12N5O7P, charge -2, SMILES NC1=NC=NC2=C1N=CN2[C@@H]1O[C@H](COP(=O)([O-])[O-])[C@@H](O)[C@H]1O
- ATP (MNXM3; chebi:30616), C10H12N5O13P3, charge -4, SMILES NC1=NC=NC2=C1N=CN2[C@@H]1O[C@H](COP(=O)([O-])OP(=O)([O-])OP(=O)([O-])[O-])[C@@H](O)[C@H]1O
- CoA (MNXM727276; chebi:57287), C21H32N7O16P3S, charge -4, SMILES CC(C)(COP(=O)([O-])OP(=O)([O-])OC[C@H]1O[C@@H](N2C=NC3=C2N=CN=C3N)[C@H](O)[C@@H]1OP(=O)([O-])[O-])[C@@H](O)C(=O)NCCC(=O)NCCS
- R total 2 position (MNXM739609; biggM:Rtotal2), CO2*, charge -1, SMILES [*]C(=O)[O-]

The same reaction in each source database:
- BiGG: AMP C10H12N5O7P + Diphosphate + Rtotal2coa c = ATP C10H12N5O13P3 + Coenzyme A + R total 2 position

Names: R group phosphotase 2

Source identifiers: BiGG R_group_phosphotase_2
MetaNetX MNXR151750
